OR14J1: pathway-derived functional interactions
Reactome functional interaction network. Organism: Homo sapiens.

- OR14J1 is functionally linked, without direction, to [same complex, shared input] GNAL, GNB1, GNG13.